# cyclin-dependent kinase inhibitor 3
KEGG ortholog K14167
Symbol: CDKN3, KAP
EC: 3.1.3.16, 3.1.3.48

[Functional classification]
KEGG Orthology (KO) > Brite Hierarchies > Protein families: metabolism > Protein phosphatases and associated proteins
Enzymes > 3. Hydrolases > 3.1  Acting on ester bonds > 3.1.3  Phosphoric-monoester hydrolases > 3.1.3.16  protein-serine/threonine phosphatase
Enzymes > 3. Hydrolases > 3.1  Acting on ester bonds > 3.1.3  Phosphoric-monoester hydrolases > 3.1.3.48  protein-tyrosine-phosphatase
Protein phosphatases and associated proteins > Protein tyrosine phosphatases (PTPs) > Class I PTPs (Dual specificity phosphatases) > CDC14

[Genes in model organisms]
Homo sapiens (human): CDKN3
Mus musculus (house mouse): Cdkn3
Rattus norvegicus (rat): Cdkn3
Danio rerio (zebrafish): cdkn3

[Cross-references]
GO: 0008138 0004725

[References]
Gyuris J et al. Cdi1, a human G1 and S phase protein phosphatase that associates with Cdk2. Cell 75:791-803 (1993) PMID:8242750
Poon RY and Hunter T. Dephosphorylation of Cdk2 Thr160 by the cyclin-dependent kinase-interacting phosphatase KAP in the absence of cyclin. Science 270:90-3 (1995) PMID:7569954
